LRSAM1 (leucine rich repeat and sterile alpha motif containing 1)
Homo sapiens, UbiBrowser, known E3 ligase substrates

E3 family: RING

Substrates (3):
- TSG101 (tumor susceptibility 101): Bivalent binding of Tsg101 to a tandem tetrapeptide motif (PTAP) and to a central region of Tal is essential for Tal-mediated ubiquitylation of Tsg101; PMID 15256501
- UBE3A (ubiquitin protein ligase E3A): LRSAM1 E3 ubiquitin ligase promotes proteasomal clearance of E6-AP protein; PMID 33207262
- ABL1 (ABL proto-oncogene 1, non-receptor tyrosine kinase): BBR inhibited the activity of BCR-ABL and BCR-ABL with the T315I mutation, and it also degraded these proteins via the autophagic lysosome pathway by recruiting E3 ubiquitin-protein ligase LRSAM1; PMID 32098768
